# xin actin-binding repeat-containing protein
KEGG ortholog K27381
Symbol: XIRP

Pathways:
  Cytoskeleton in muscle cells (map04820)

Genes in model organisms:
  Homo sapiens (human): XIRP2, XIRP1
  Mus musculus (house mouse): Xirp1, Xirp2
  Rattus norvegicus (rat): Xirp1, Xirp2
  Danio rerio (zebrafish): xirp2b, xirp1, xirp2a

Cross-references:
  GO: 0051015

References:
  Pacholsky D et al. Xin repeats define a novel actin-binding motif. J Cell Sci 117:5257-68 (2004) PMID:15454575
